Regulon: UxuR3 regulon
Organism: Polaromonas sp. JS666
Source: RegPrecise 3
Regulator type: Transcription factor
Size: 9 genes in 2 operons
Method: comparative genomics reconstruction; positions are relative to the first gene's start codon
Biological process: Glucuronate utilization
Regulator family: GntR/Others
Regulator locus tag: Bpro_3977
Regulog: UxuR3 - Comamonadaceae

Regulated operons:
Operon uxuR3-Bpro_3978
  Sites: ATAGTGGTAAACCACTAA at -240 (score 5.1); AAATTGGTATACCACTTA at -217 (score 5.9); TAATTGGTAAACCATCTT at -61 (score 5.1)
  uxuR3 (Bpro_3977): Predicted transcriptional regulator for glucuronate utilization, GntR family
  Bpro_3978: Mandelate racemase/muconate lactonizing enzyme, C-terminal domain protein
Operon COG0834-COG0765-COG0765-2-COG1126-COG2055-COG2706-uxuA
  Sites: AAGATGGTTTACCAATTA at -297 (score 5.1); TAAGTGGTATACCAATTT at -141 (score 5.9); TTAGTGGTTTACCACTAT at -118 (score 5.1)
  COG0834 (Bpro_3976): ABC-type amino acid transport/signal transduction systems, periplasmic component/domain
  COG0765 (Bpro_3975): ABC-type amino acid transport system, permease component
  COG0765-2 (Bpro_3974): ABC-type amino acid transport system, permease component
  COG1126 (Bpro_3973): ABC-type polar amino acid transport system, ATPase component
  COG2055 (Bpro_3972): Malate dehydrogenase (EC 1.1.1.37)
  COG2706 (Bpro_3971): 3-carboxymuconate cyclase
  uxuA (Bpro_3970): D-mannonate oxidoreductase (EC 1.1.1.57)
